FAM210B
Organism: Homo sapiens
Identifier: Q96KR6
Protein name: Mitochondrial inner membrane scaffold 2

Regulation collected from pathway and interaction resources:
Transcription factors without a cited paper, each regulates transcription of FAM210B: E2F4 [PAZAR, RegNetwork, TRED, DoRothEA confidence A]

Intercellular roles and location: intracellular, transmembrane